MNXR151789: Glycine:ferricytochrome-c oxidoreductase (deaminating)

Reaction: 2 H(+) + glyoxylate + NH4(+) + 2 Cytochrome c2 = glycine + 2 Cytochrome c3 + H2O
Mass and charge balanced.
Compounds:
- H(+) (MNXM1; mnx:PROTON), H, charge 1, SMILES [H+]
- glyoxylate (MNXM69; chebi:36655), C2HO3, charge -1, SMILES O=CC(=O)[O-]
- NH4(+) (MNXM729302; chebi:28938), H4N, charge 1, SMILES [H][N+]([H])([H])[H]
- Cytochrome c2 (MNXM731962; seedM:cpd00110), C42H42FeN8O8S2*4, charge -2, SMILES [*]NC(=O)[C@H](CSC(C)C1=C(C)C2=N/C1=C\C1=C(C)C(CCC(=O)[O-])=C3/C=C4\N=C(/C=C5/C(C)=C(C(C)SC[C@H](NC([*])=O)C(=O)N[*])/C(=C/2)N5[Fe]N13)C(C)=C4CCC(=O)[O-])NC([*])=O
- glycine (MNXM29; chebi:57305), C2H5NO2, charge 0, SMILES [NH3+]CC(=O)[O-]
- Cytochrome c3 (MNXM731953; seedM:cpd00109), C42H42FeN8O8S2*4, charge -1, SMILES [*]NC(=O)[C@H](CSC(C)C1=C(C)C2=N/C1=C\C1=C(C)C(CCC(=O)[O-])=C3/C=C4\N=C(/C=C5/C(C)=C(C(C)SC[C@H](NC([*])=O)C(=O)N[*])/C(=C/2)N5[Fe+]N13)C(C)=C4CCC(=O)[O-])NC([*])=O
- H2O (WATER; mnx:WATER), H2O, charge 0, SMILES [H]O[H]
EC numbers: 1.4.2.1 (glycine dehydrogenase (cytochrome))

The same reaction in each source database:
- ModelSEED rxn00267 (Glycine:ferricytochrome-c oxidoreductase (deaminating); R00364): H2O + Glycine + 2 Cytochrome c3+ = NH3 + Glyoxalate + 2 H+ + 2 Cytochrome c2+
